# NrdR regulon

Organism: Pseudoalteromonas tunicata D2
Source: RegPrecise 3
Regulator type: Transcription factor
Regulation mode: repressor
Size: 3 genes in 1 operons
Method: comparative genomics reconstruction; positions are relative to the first gene's start codon

Regulated operons:
- nrdA-nrdB-yfaE. Sites: CCACTCTATCTTGTGA at -147 (score 5.4); CCCCTATATATAGTGT at -116 (score 5.1). Genes: nrdA (PTD2_19892): Ribonucleotide reductase of class Ia (aerobic), alpha subunit (EC 1.17.4.1); nrdB (PTD2_19897): Ribonucleotide reductase of class Ia (aerobic), beta subunit (EC 1.17.4.1); yfaE (PTD2_19902): Ferredoxin.

Biological process: Deoxyribonucleotide biosynthesis
Effector: Deoxyribonucleotides
Regulator family: NrdR
Regulator locus tag: PTD2_09224
Regulog: NrdR - Alteromonadales
